Pathway: 7-cyano-7-deazaguanine biosynthesis
Organism: Brucella suis (strain ATCC 23445 / NCTC 10510)

Class: Purine metabolism

Member: 7-cyano-7-deazaguanine synthase, gene queC (BSUIS_A1812), UniProt B0CIX5, EC 6.3.4.20
  7-carboxy-7-carbaguanine + NH4(+) + 2 ATP => 7-cyano-7-carbaguanine + 2 AMP + 2 diphosphate + 2 H(+) [RHEA:27982]
  7-carboxy-7-carbaguanine + ATP + H(+) => 7-carboxyadenylyl-7-carbaguanine + diphosphate [RHEA:85175]
  7-carboxyadenylyl-7-carbaguanine + NH4(+) => 7-amido-7-carbaguanine + AMP + 2 H(+) [RHEA:85179]
  7-amido-7-carbaguanine + ATP => 7-iminomethyladenylyl-7-carbaguanine + diphosphate [RHEA:85183]
  7-iminomethyladenylyl-7-carbaguanine => 7-cyano-7-carbaguanine + AMP + H(+) [RHEA:85187]
  Cofactors: Zn(2+)
  Function: Catalyzes the ATP-dependent conversion of 7-carboxy-7-deazaguanine (CDG) to 7-cyano-7-deazaguanine (preQ(0)).
  Evidence for the pathway: by sequence model
